A KEGG ortholog group

Reactions catalysed:
- Glucosylceramide + UDP-alpha-D-galactose <=> Lactosylceramide + UDP (R03354)
- Glucosylceramide + UDP-D-galactose <=> Lactosylceramide + UDP (R06276)

Pathways:
- Sphingolipid metabolism (map00600)
- Metabolic pathways (map01100)

Modules:
- Lactosylceramide biosynthesis (M00066)

Functional classification:
- KEGG Orthology (KO) > Brite Hierarchies > Protein families: metabolism > Glycosyltransferases
- Enzymes > 2. Transferases > 2.4  Glycosyltransferases > 2.4.1  Hexosyltransferases > 2.4.1.274  glucosylceramide beta-1,4-galactosyltransferase
- Glycosyltransferases > Glycolipid biosynthesis > Glycosphingolipid
- Glycosyltransferase reactions [br08203.html] > Galactosyltransferase reactions

The ortholog described above: beta-1,4-galactosyltransferase 6
KEGG ortholog K07553
Symbol: B4GALT6
EC: 2.4.1.274

Genes in model organisms:
- Homo sapiens (human): B4GALT6
- Mus musculus (house mouse): B4galt6
- Rattus norvegicus (rat): B4galt6
- Danio rerio (zebrafish): b4galt6

Cross-references:
- GO: 0008489
- CAZy: GT7

References:
- Takizawa M et al. cDNA cloning and expression of human lactosylceramide synthase. Biochim Biophys Acta 1438:301-4 (1999) doi:10.1016/S1388-1981(99)00051-7
